Relations of Homo sapiens acetoacetate in Recon X, through Pathway Commons
These relations were computed from reaction records, so a cited paper may support only one of the underlying steps.

acetoacetate is produced from (3S)-3-hydroxy-3-methylglutaryl-CoA [PMID 11111079, 11129331]; (R)-3-hydroxybutyrate [PMID 1639787, 8679568, 16380372]; 4-fumarylacetoacetate(2-) [PMID 5027618, 8364576, 11127930, 16602095]; acetoacetyl-CoA(4-) [PMID 10964512, 11756565, 12623130]; adenosine 5'-monophosphate [PMID 12623130]; succinate(2-) [PMID 10964512, 11756565].
acetoacetate is used to produce (R)-3-hydroxybutyrate [PMID 1639787, 8679568]; acetoacetyl-CoA(4-) [PMID 4073493, 7061490, 10964512, 11756565, 12623130, 20102333 and 1 more]; acetone; adenosine 5'-monophosphate [PMID 4073493, 12623130]; succinate(2-) [PMID 10964512, 11756565].
acetoacetate reacts with coenzyme A(4-) [PMID 4073493, 7061490, 12623130, 20102333, 23396451]; succinyl-CoA(5-) [PMID 10964512, 11756565].